# CEBPD (CCAAT enhancer binding protein delta)

Organism: Homo sapiens
Source: CollecTRI
Content: signed transcription factor to target gene interactions collected from curated and text-mined resources

Activated targets (31):
- AMELX (amelogenin X-linked): ExTRI, GEREDB; PMID 17704518
- BGLAP (bone gamma-carboxyglutamate protein): ExTRI, GEREDB, NTNU curated; PMID 11668178, 16720721
- C3 (complement C3): ExTRI, NTNU curated, TRRUST; PMID 14725791, 8385337
- CCL2 (C-C motif chemokine ligand 2): CytReg, GEREDB; PMID 12145301, 15829559
- CCL20 (C-C motif chemokine ligand 20): SIGNOR, TRRUST; PMID 23028973
- CCL5 (C-C motif chemokine ligand 5): CytReg; PMID 11413310
- CCND1 (cyclin D1): ExTRI, GEREDB; PMID 20439707
- CEBPA (CCAAT enhancer binding protein alpha): GEREDB; PMID 10373535, 10623469, 7910803
- CEBPB (CCAAT enhancer binding protein beta): ExTRI, GEREDB; PMID 11559710, 1741402, 18092000, 18703634, 7646815, 7910803
- CXCL1 (C-X-C motif chemokine ligand 1): SIGNOR, TRRUST; PMID 23028973
- CXCL8 (C-X-C motif chemokine ligand 8): CytReg; PMID 8999951
- EBF1 (EBF transcription factor 1): TFactS; PMID 17060461
- ELANE (elastase, neutrophil expressed): ExTRI, GEREDB; PMID 8756629
- IL10 (interleukin 10): CytReg, ExTRI, GEREDB; PMID 12847250, 16413748, 16871431
- IL23A (interleukin 23 subunit alpha): SIGNOR, TRRUST; PMID 23028973
- KLF5 (KLF transcription factor 5): SIGNOR; PMID 16054042
- MSTN (myostatin): ExTRI, GEREDB, SIGNOR; PMID 20844262, 24011072
- NGF (nerve growth factor): ExTRI, GEREDB; PMID 15135217, 16632469, 9724805
- NOS2 (nitric oxide synthase 2): ExTRI, GEREDB; PMID 12930785, 9590244
- ORM1 (orosomucoid 1): ExTRI, NTNU curated; PMID 7517869, 9726249
- PDGFRA (platelet derived growth factor receptor alpha): ExTRI, GEREDB, TRRUST; PMID 10464291, 11278956, 12130557, 9915775
- POU5F1 (POU class 5 homeobox 1): TRRUST; PMID 15284209
- PPARG (peroxisome proliferator activated receptor gamma): ExTRI, NTNU curated, SIGNOR, TRRUST; PMID 10649448, 12215492, 12524424, 15284209, 18619497, 20444940, 20971808, 9367890
- PSG6 (pregnancy specific beta-1-glycoprotein 6): ExTRI, NTNU curated; PMID 7646815
- SLC9A1 (solute carrier family 9 member A1): ExTRI, GOA; PMID 8572170
- SOD1 (superoxide dismutase 1): GEREDB, SIGNOR, TRRUST; PMID 20385105
- TF (transferrin): ExTRI, GEREDB; PMID 8226864
- TLR4 (toll like receptor 4): ExTRI, NTNU curated; PMID 23575666
- TLR9 (toll like receptor 9): GEREDB; PMID 15294971
- TNFAIP6 (TNF alpha induced protein 6): SIGNOR, TRRUST; PMID 23028973
- UCP1 (uncoupling protein 1): TFactS; PMID 15762841

Repressed targets (6):
- CCN5 (cellular communication network factor 5): GEREDB; PMID 19135425
- CEBPD (CCAAT enhancer binding protein delta): ExTRI, NTNU curated; PMID 10801838, 10867011, 15389878, 15930175, 16322893, 17234736, 17471507, 17965828, 20426839, 24810056
- CYP19A1 (cytochrome P450 family 19 subfamily A member 1): ExTRI, TRRUST; PMID 11994385, 18519709
- ESR1 (estrogen receptor 1): GEREDB; PMID 15716114
- MIF (macrophage migration inhibitory factor): GEREDB; PMID 18703634
- SH3PXD2B (SH3 and PX domains 2B): GEREDB; PMID 19233245

Targets with no sign in the literature, counted as activated by default (60):
- A2M (alpha-2-macroglobulin): ExTRI; PMID 12223092
- ADIPOQ (adiponectin, C1Q and collagen domain containing): ExTRI; PMID 15919796
- ADRA1D (adrenoceptor alpha 1D): ExTRI; PMID 10796884
- ALB (albumin): ExTRI; PMID 1840554
- ALOX5AP (arachidonate 5-lipoxygenase activating protein): DoRothEA-A, HTRI; PMID 12571239
- APOC3 (apolipoprotein C3): ExTRI; PMID 9295296, 9350999
- AR (androgen receptor): ExTRI; PMID 24810056
- BCL2L11 (BCL2 like 11): ExTRI; PMID 22347430
- CAMKK2 (calcium/calmodulin dependent protein kinase kinase 2): ExTRI; PMID 21862616
- CASP3 (caspase 3): ExTRI; PMID 8385337
- CASP8 (caspase 8): TRRUST; PMID 24810056
- CCN2 (cellular communication network factor 2): ExTRI, NTNU curated; PMID 21382976
- CDC27 (cell division cycle 27): ExTRI; PMID 20439707
- CFTR (CF transmembrane conductance regulator): DoRothEA-A, ExTRI, HTRI; PMID 7499410
- CIITA (class II major histocompatibility complex transactivator): ExTRI; PMID 17982082
- COL1A1 (collagen type I alpha 1 chain): ExTRI; PMID 10796884
- CSF1R (colony stimulating factor 1 receptor): ExTRI; PMID 19179305
- CSF2 (colony stimulating factor 2): ExTRI; PMID 22585560
- CSF3 (colony stimulating factor 3): ExTRI; PMID 22585560
- CTSC (cathepsin C): ExTRI; PMID 11269666
- CYP2A13 (cytochrome P450 family 2 subfamily A member 13): ExTRI; PMID 17148654
- DDIT3 (DNA damage inducible transcript 3): ExTRI, NTNU curated, TRRUST; PMID 20971808, 22347430
- DLK1 (delta like non-canonical Notch ligand 1): ExTRI; PMID 22324440
- EBP (EBP cholestenol delta-isomerase): ExTRI; PMID 10745028, 17704518
- EGF (epidermal growth factor): ExTRI; PMID 15901830
- GADD45A (growth arrest and DNA damage inducible alpha): ExTRI; PMID 11012671
- GADD45G (growth arrest and DNA damage inducible gamma): TRRUST; PMID 11012671
- GAPDH (glyceraldehyde-3-phosphate dehydrogenase): DoRothEA-A, HTRI, TRRUST; PMID 12842822
- GFI1 (growth factor independent 1 transcriptional repressor): ExTRI; PMID 19179305
- GH1 (growth hormone 1): ExTRI; PMID 10531366
- HBB (hemoglobin subunit beta): ExTRI; PMID 15833715
- HP (haptoglobin): ExTRI, GEREDB; PMID 11027530, 11559710, 14661730, 15694370, 17910034
- HSP90AB1 (heat shock protein 90 alpha family class B member 1): GEREDB; PMID 9003407
- IGF1 (insulin like growth factor 1): ExTRI, HTRI; PMID 10187857, 10614631, 11278589, 11390399, 12791769, 19103645, 24440782
- IL17A (interleukin 17A): ExTRI; PMID 20220144
- IL1B (interleukin 1 beta): ExTRI; PMID 10464291, 10838190, 10841183, 11278956, 15694370
- IL6 (interleukin 6): CytReg, ExTRI, GEREDB; PMID 10748205, 14600152, 15158360, 15486993, 7680115, 7821611, 9528783
- IRAK1 (interleukin 1 receptor associated kinase 1): ExTRI; PMID 22514649
- KLF9 (KLF transcription factor 9): ExTRI, NTNU curated; PMID 24220850
- KNG1 (kininogen 1): ExTRI; PMID 18387357
- LCN2 (lipocalin 2): ExTRI; PMID 20220144, 22514649
- LEP (leptin): NTNU curated; PMID 12524424
- MAPK14 (mitogen-activated protein kinase 14): ExTRI; PMID 15694370
- NOBOX (NOBOX oogenesis homeobox): ExTRI, NTNU curated; PMID 16720721
- PI3 (peptidase inhibitor 3): ExTRI; PMID 15829559
- PRKACA (protein kinase cAMP-activated catalytic subunit alpha): ExTRI; PMID 11278589, 12791769, 1714459
- PRL (prolactin): ExTRI, TRRUST; PMID 10455153, 21980073
- PTGS2 (prostaglandin-endoperoxide synthase 2): DoRothEA-A, ExTRI, HTRI, NTNU curated, TFactS, TRRUST; PMID 10841183, 10956548, 16256955, 16397300, 18820298, 19908286, 20506344, 7559624
- RB1 (RB transcriptional corepressor 1): ExTRI; PMID 20971808
- SAA1 (serum amyloid A1): ExTRI; PMID 8196668
- SAA2 (serum amyloid A2): ExTRI, NTNU curated; PMID 15812237, 9570146
- SCGB1A1 (secretoglobin family 1A member 1): ExTRI, GEREDB; PMID 10745028
- SCGB3A2 (secretoglobin family 3A member 2): ExTRI, GEREDB; PMID 18632661
- SFTPA1 (surfactant protein A1): GEREDB; PMID 15564781
- SFTPD (surfactant protein D): ExTRI; PMID 11596110
- SP1 (Sp1 transcription factor): ExTRI; PMID 10373535
- SPMAP2 (sperm microtubule associated protein 2): ExTRI; PMID 22585560
- TLR8 (toll like receptor 8): ExTRI; PMID 20829351
- TNF (tumor necrosis factor): ExTRI, TRRUST; PMID 10629048, 10796884, 15284209, 20220144, 22514649
- U2AF1 (U2 small nuclear RNA auxiliary factor 1): ExTRI; PMID 7646815
